Inulin (part 9 of 9)
Mus musculus, Comparative Toxicogenomics Database, MeSH D007444

- [perfluorooctane sulfonic acid co-treated with Inulin] results in decreased expression of TLCD2 mRNA (PMID 36331819)
- [perfluorooctane sulfonic acid co-treated with Inulin] results in decreased expression of TLE1 mRNA (PMID 36331819)
- [perfluorooctane sulfonic acid co-treated with Inulin] results in decreased expression of TLR12 mRNA (PMID 36331819)
- [perfluorooctane sulfonic acid co-treated with Inulin] results in increased expression of TLR5 mRNA (PMID 36331819)
- [perfluorooctane sulfonic acid co-treated with Inulin] results in increased expression of TM4SF20 mRNA (PMID 36331819)
- [perfluorooctane sulfonic acid co-treated with Inulin] results in increased expression of TMBIM1 mRNA (PMID 36331819)
- [perfluorooctane sulfonic acid co-treated with Inulin] results in increased expression of TMBIM6 mRNA (PMID 36331819)
- [perfluorooctane sulfonic acid co-treated with Inulin] results in decreased expression of TMC4 mRNA (PMID 36331819)
- [perfluorooctane sulfonic acid co-treated with Inulin] results in increased expression of TMCO1 mRNA (PMID 36331819)
- [perfluorooctane sulfonic acid co-treated with Inulin] results in decreased expression of TMED4 mRNA (PMID 36331819)
- [perfluorooctane sulfonic acid co-treated with Inulin] results in decreased expression of TMEM120A mRNA (PMID 36331819)
- [perfluorooctane sulfonic acid co-treated with Inulin] results in decreased expression of TMEM120B mRNA (PMID 36331819)
- [perfluorooctane sulfonic acid co-treated with Inulin] results in increased expression of TMEM123 mRNA (PMID 36331819)
- [perfluorooctane sulfonic acid co-treated with Inulin] results in increased expression of TMEM129 mRNA (PMID 36331819)
- [perfluorooctane sulfonic acid co-treated with Inulin] results in decreased expression of TMEM131 mRNA (PMID 36331819)
- [perfluorooctane sulfonic acid co-treated with Inulin] results in increased expression of TMEM134 mRNA (PMID 36331819)
- [perfluorooctane sulfonic acid co-treated with Inulin] results in increased expression of TMEM143 mRNA (PMID 36331819)
- [perfluorooctane sulfonic acid co-treated with Inulin] results in increased expression of TMEM14C mRNA (PMID 36331819)
- [perfluorooctane sulfonic acid co-treated with Inulin] results in increased expression of TMEM150A mRNA (PMID 36331819)
- [perfluorooctane sulfonic acid co-treated with Inulin] results in increased expression of TMEM176A mRNA (PMID 36331819)
- [perfluorooctane sulfonic acid co-treated with Inulin] results in decreased expression of TMEM178 mRNA (PMID 36331819)
- [perfluorooctane sulfonic acid co-treated with Inulin] results in increased expression of TMEM184A mRNA (PMID 36331819)
- [perfluorooctane sulfonic acid co-treated with Inulin] results in decreased expression of TMEM185B mRNA (PMID 36331819)
- [perfluorooctane sulfonic acid co-treated with Inulin] results in increased expression of TMEM205 mRNA (PMID 36331819)
- [perfluorooctane sulfonic acid co-treated with Inulin] results in decreased expression of TMEM218 mRNA (PMID 36331819)
- [perfluorooctane sulfonic acid co-treated with Inulin] results in increased expression of TMEM220 mRNA (PMID 36331819)
- [perfluorooctane sulfonic acid co-treated with Inulin] results in decreased expression of TMEM221 mRNA (PMID 36331819)
- [perfluorooctane sulfonic acid co-treated with Inulin] results in decreased expression of TMEM229A mRNA (PMID 36331819)
- [perfluorooctane sulfonic acid co-treated with Inulin] results in decreased expression of TMEM229B mRNA (PMID 36331819)
- [perfluorooctane sulfonic acid co-treated with Inulin] results in increased expression of TMEM230 mRNA (PMID 36331819)
- [perfluorooctane sulfonic acid co-treated with Inulin] results in decreased expression of TMEM231 mRNA (PMID 36331819)
- [perfluorooctane sulfonic acid co-treated with Inulin] results in decreased expression of TMEM237 mRNA (PMID 36331819)
- [perfluorooctane sulfonic acid co-treated with Inulin] results in increased expression of TMEM243 mRNA (PMID 36331819)
- [perfluorooctane sulfonic acid co-treated with Inulin] results in decreased expression of TMEM248 mRNA (PMID 36331819)
- [perfluorooctane sulfonic acid co-treated with Inulin] results in decreased expression of TMEM263 mRNA (PMID 36331819)
- [perfluorooctane sulfonic acid co-treated with Inulin] results in increased expression of TMEM38B mRNA (PMID 36331819)
- [perfluorooctane sulfonic acid co-treated with Inulin] results in decreased expression of TMEM41A mRNA (PMID 36331819)
- [perfluorooctane sulfonic acid co-treated with Inulin] results in decreased expression of TMEM45B mRNA (PMID 36331819)
- [perfluorooctane sulfonic acid co-treated with Inulin] results in increased expression of TMEM51 mRNA (PMID 36331819)
- [perfluorooctane sulfonic acid co-treated with Inulin] results in increased expression of TMEM62 mRNA (PMID 36331819)
- [perfluorooctane sulfonic acid co-treated with Inulin] results in increased expression of TMEM70 mRNA (PMID 36331819)
- [perfluorooctane sulfonic acid co-treated with Inulin] results in decreased expression of TMEM86A mRNA (PMID 36331819)
- [perfluorooctane sulfonic acid co-treated with Inulin] results in increased expression of TMEM86B mRNA (PMID 36331819)
- [perfluorooctane sulfonic acid co-treated with Inulin] results in increased expression of TMEM87B mRNA (PMID 36331819)
- [perfluorooctane sulfonic acid co-treated with Inulin] results in increased expression of TMEM9 mRNA (PMID 36331819)
- [perfluorooctane sulfonic acid co-treated with Inulin] results in increased expression of TMEM97 mRNA (PMID 36331819)
- [perfluorooctane sulfonic acid co-treated with Inulin] results in increased expression of TMEM98 mRNA (PMID 36331819)
- [perfluorooctane sulfonic acid co-treated with Inulin] results in increased expression of TMIGD1 mRNA (PMID 36331819)
- [perfluorooctane sulfonic acid co-treated with Inulin] results in decreased expression of TMOD3 mRNA (PMID 36331819)
- [perfluorooctane sulfonic acid co-treated with Inulin] results in increased expression of TMPRSS7 mRNA (PMID 36331819)
- [perfluorooctane sulfonic acid co-treated with Inulin] results in increased expression of TMT1A mRNA (PMID 36331819)
- [perfluorooctane sulfonic acid co-treated with Inulin] results in decreased expression of TNC mRNA (PMID 36331819)
- [perfluorooctane sulfonic acid co-treated with Inulin] results in decreased expression of TNFAIP8 mRNA (PMID 36331819)
- [perfluorooctane sulfonic acid co-treated with Inulin] results in decreased expression of TNFAIP8L1 mRNA (PMID 36331819)
- [perfluorooctane sulfonic acid co-treated with Inulin] results in decreased expression of TNFRSF1B mRNA (PMID 36331819)
- [perfluorooctane sulfonic acid co-treated with Inulin] results in decreased expression of TNRC18 mRNA (PMID 36331819)
- [perfluorooctane sulfonic acid co-treated with Inulin] results in decreased expression of TNRC6C mRNA (PMID 36331819)
- [perfluorooctane sulfonic acid co-treated with Inulin] results in decreased expression of TNS1 mRNA (PMID 36331819)
- [perfluorooctane sulfonic acid co-treated with Inulin] results in decreased expression of TOB1 mRNA (PMID 36331819)
- [perfluorooctane sulfonic acid co-treated with Inulin] results in decreased expression of TOB2 mRNA (PMID 36331819)
- [perfluorooctane sulfonic acid co-treated with Inulin] results in decreased expression of TOM1 mRNA (PMID 36331819)
- [perfluorooctane sulfonic acid co-treated with Inulin] results in decreased expression of TOM1L2 mRNA (PMID 36331819)
- [perfluorooctane sulfonic acid co-treated with Inulin] results in decreased expression of TOMM34 mRNA (PMID 36331819)
- [perfluorooctane sulfonic acid co-treated with Inulin] results in increased expression of TOMM5 mRNA (PMID 36331819)
- [perfluorooctane sulfonic acid co-treated with Inulin] results in decreased expression of TOP1 mRNA (PMID 36331819)
- [perfluorooctane sulfonic acid co-treated with Inulin] results in increased expression of TOP1MT mRNA (PMID 36331819)
- [perfluorooctane sulfonic acid co-treated with Inulin] results in decreased expression of TOR1B mRNA (PMID 36331819)
- [perfluorooctane sulfonic acid co-treated with Inulin] results in increased expression of TOR2A mRNA (PMID 36331819)
- [perfluorooctane sulfonic acid co-treated with Inulin] results in decreased expression of TOR3A mRNA (PMID 36331819)
- [perfluorooctane sulfonic acid co-treated with Inulin] results in decreased expression of TOX4 mRNA (PMID 36331819)
- [perfluorooctane sulfonic acid co-treated with Inulin] results in increased expression of TPK1 mRNA (PMID 36331819)
- [perfluorooctane sulfonic acid co-treated with Inulin] results in increased expression of TPM2 mRNA (PMID 36331819)
- [perfluorooctane sulfonic acid co-treated with Inulin] results in increased expression of TPMT mRNA (PMID 36331819)
- [perfluorooctane sulfonic acid co-treated with Inulin] results in decreased expression of TPR mRNA (PMID 36331819)
- [perfluorooctane sulfonic acid co-treated with Inulin] results in decreased expression of TRAF4 mRNA (PMID 36331819)
- [perfluorooctane sulfonic acid co-treated with Inulin] results in decreased expression of TRAK1 mRNA (PMID 36331819)
- [perfluorooctane sulfonic acid co-treated with Inulin] results in decreased expression of TRAM2 mRNA (PMID 36331819)
- [perfluorooctane sulfonic acid co-treated with Inulin] results in increased expression of TRAP1 mRNA (PMID 36331819)
- [perfluorooctane sulfonic acid co-treated with Inulin] results in increased expression of TRAPPC6A mRNA (PMID 36331819)
- [perfluorooctane sulfonic acid co-treated with Inulin] results in increased expression of TREH mRNA (PMID 36331819)
- [perfluorooctane sulfonic acid co-treated with Inulin] results in decreased expression of TRIB1 mRNA (PMID 36331819)
- [perfluorooctane sulfonic acid co-treated with Inulin] results in increased expression of TRIB3 mRNA (PMID 36331819)
- [perfluorooctane sulfonic acid co-treated with Inulin] results in increased expression of TRIM37 mRNA (PMID 36331819)
- [perfluorooctane sulfonic acid co-treated with Inulin] results in decreased expression of TRIM47 mRNA (PMID 36331819)
- [perfluorooctane sulfonic acid co-treated with Inulin] results in decreased expression of TRIM56 mRNA (PMID 36331819)
- [perfluorooctane sulfonic acid co-treated with Inulin] results in increased expression of TRIT1 mRNA (PMID 36331819)
- [perfluorooctane sulfonic acid co-treated with Inulin] results in increased expression of TRNAU1AP mRNA (PMID 36331819)
- [perfluorooctane sulfonic acid co-treated with Inulin] results in decreased expression of TRP53BP2 mRNA (PMID 36331819)
- [perfluorooctane sulfonic acid co-treated with Inulin] results in decreased expression of TRP53INP2 mRNA (PMID 36331819)
- [perfluorooctane sulfonic acid co-treated with Inulin] results in decreased expression of TRP53RKB mRNA (PMID 36331819)
- [perfluorooctane sulfonic acid co-treated with Inulin] results in increased expression of TRPM4 mRNA (PMID 36331819)
- [perfluorooctane sulfonic acid co-treated with Inulin] results in decreased expression of TSC22D1 mRNA (PMID 36331819)
- [perfluorooctane sulfonic acid co-treated with Inulin] results in decreased expression of TSC22D3 mRNA (PMID 36331819)
- [perfluorooctane sulfonic acid co-treated with Inulin] results in increased expression of TSKU mRNA (PMID 36331819)
- [perfluorooctane sulfonic acid co-treated with Inulin] results in decreased expression of TSPAN31 mRNA (PMID 36331819)
- [perfluorooctane sulfonic acid co-treated with Inulin] results in increased expression of TSPAN4 mRNA (PMID 36331819)
- [perfluorooctane sulfonic acid co-treated with Inulin] results in decreased expression of TSPAN8 mRNA (PMID 36331819)
- [perfluorooctane sulfonic acid co-treated with Inulin] results in increased expression of TSPYL5 mRNA (PMID 36331819)
- [perfluorooctane sulfonic acid co-treated with Inulin] results in increased expression of TSR2 mRNA (PMID 36331819)
- [perfluorooctane sulfonic acid co-treated with Inulin] results in decreased expression of TSSC4 mRNA (PMID 36331819)
- [perfluorooctane sulfonic acid co-treated with Inulin] results in decreased expression of TSTD1 mRNA (PMID 36331819)
- [perfluorooctane sulfonic acid co-treated with Inulin] results in decreased expression of TTBK1 mRNA (PMID 36331819)
- [perfluorooctane sulfonic acid co-treated with Inulin] results in decreased expression of TTC17 mRNA (PMID 36331819)
- [perfluorooctane sulfonic acid co-treated with Inulin] results in increased expression of TTC39B mRNA (PMID 36331819)
- [perfluorooctane sulfonic acid co-treated with Inulin] results in increased expression of TTLL1 mRNA (PMID 36331819)
- [perfluorooctane sulfonic acid co-treated with Inulin] results in decreased expression of TTPAL mRNA (PMID 36331819)
- [perfluorooctane sulfonic acid co-treated with Inulin] results in decreased expression of TUBA1A mRNA (PMID 36331819)
- [perfluorooctane sulfonic acid co-treated with Inulin] results in decreased expression of TUBB2A mRNA (PMID 36331819)
- [perfluorooctane sulfonic acid co-treated with Inulin] results in decreased expression of TUBB6 mRNA (PMID 36331819)
- [perfluorooctane sulfonic acid co-treated with Inulin] results in decreased expression of TUG1 mRNA (PMID 36331819)
- [perfluorooctane sulfonic acid co-treated with Inulin] results in increased expression of TXN1 mRNA (PMID 36331819)
- [perfluorooctane sulfonic acid co-treated with Inulin] results in decreased expression of TXNDC11 mRNA (PMID 36331819)
- [perfluorooctane sulfonic acid co-treated with Inulin] results in increased expression of TXNDC17 mRNA (PMID 36331819)
- [perfluorooctane sulfonic acid co-treated with Inulin] results in decreased expression of TXNIP mRNA (PMID 36331819)
- [perfluorooctane sulfonic acid co-treated with Inulin] results in increased expression of TYSND1 mRNA (PMID 36331819)
- [perfluorooctane sulfonic acid co-treated with Inulin] results in increased expression of TYW1 mRNA (PMID 36331819)
- [perfluorooctane sulfonic acid co-treated with Inulin] results in decreased expression of TYW5 mRNA (PMID 36331819)
- [perfluorooctane sulfonic acid co-treated with Inulin] results in increased expression of UAP1L1 mRNA (PMID 36331819)
- [perfluorooctane sulfonic acid co-treated with Inulin] results in decreased expression of UBA1 mRNA (PMID 36331819)
- [perfluorooctane sulfonic acid co-treated with Inulin] results in decreased expression of UBA2 mRNA (PMID 36331819)
- [perfluorooctane sulfonic acid co-treated with Inulin] results in increased expression of UBAP1 mRNA (PMID 36331819)
- [perfluorooctane sulfonic acid co-treated with Inulin] results in increased expression of UBB mRNA (PMID 36331819)
- [perfluorooctane sulfonic acid co-treated with Inulin] results in increased expression of UBE2D1 mRNA (PMID 36331819)
- [perfluorooctane sulfonic acid co-treated with Inulin] results in decreased expression of UBE2E1 mRNA (PMID 36331819)
- [perfluorooctane sulfonic acid co-treated with Inulin] results in decreased expression of UBE2N mRNA (PMID 36331819)
- [perfluorooctane sulfonic acid co-treated with Inulin] results in increased expression of UBE2O mRNA (PMID 36331819)
- [perfluorooctane sulfonic acid co-treated with Inulin] results in increased expression of UBE2Q2 mRNA (PMID 36331819)
- [perfluorooctane sulfonic acid co-treated with Inulin] results in increased expression of UBL4A mRNA (PMID 36331819)
- [perfluorooctane sulfonic acid co-treated with Inulin] results in increased expression of UBQLN2 mRNA (PMID 36331819)
- [perfluorooctane sulfonic acid co-treated with Inulin] results in increased expression of UBXN4 mRNA (PMID 36331819)
- [perfluorooctane sulfonic acid co-treated with Inulin] results in increased expression of UCHL3 mRNA (PMID 36331819)
- [perfluorooctane sulfonic acid co-treated with Inulin] results in increased expression of UCP2 mRNA (PMID 36331819)
- [perfluorooctane sulfonic acid co-treated with Inulin] results in increased expression of UGDH mRNA (PMID 36331819)
- [perfluorooctane sulfonic acid co-treated with Inulin] results in increased expression of UGT1A1 mRNA (PMID 36331819)
- [perfluorooctane sulfonic acid co-treated with Inulin] results in increased expression of UGT1A5 mRNA (PMID 36331819)
- [perfluorooctane sulfonic acid co-treated with Inulin] results in increased expression of UGT1A9 mRNA (PMID 36331819)
- [perfluorooctane sulfonic acid co-treated with Inulin] results in increased expression of UGT2B34 mRNA (PMID 36331819)
- [perfluorooctane sulfonic acid co-treated with Inulin] results in increased expression of UGT2B35 mRNA (PMID 36331819)
- [perfluorooctane sulfonic acid co-treated with Inulin] results in increased expression of UGT2B36 mRNA (PMID 36331819)
- [perfluorooctane sulfonic acid co-treated with Inulin] results in increased expression of UGT2B5 mRNA (PMID 36331819)
- [perfluorooctane sulfonic acid co-treated with Inulin] results in decreased expression of UGT8A mRNA (PMID 36331819)
- [perfluorooctane sulfonic acid co-treated with Inulin] results in decreased expression of UHRF2 mRNA (PMID 36331819)
- [perfluorooctane sulfonic acid co-treated with Inulin] results in decreased expression of ULK1 mRNA (PMID 36331819)
- [perfluorooctane sulfonic acid co-treated with Inulin] results in decreased expression of UNC45A mRNA (PMID 36331819)
- [perfluorooctane sulfonic acid co-treated with Inulin] results in increased expression of UNC93A mRNA (PMID 36331819)
- [perfluorooctane sulfonic acid co-treated with Inulin] results in decreased expression of UNG mRNA (PMID 36331819)
- [perfluorooctane sulfonic acid co-treated with Inulin] results in decreased expression of UOX mRNA (PMID 36331819)
- [perfluorooctane sulfonic acid co-treated with Inulin] results in increased expression of UPP2 mRNA (PMID 36331819)
- [perfluorooctane sulfonic acid co-treated with Inulin] results in increased expression of UQCR11 mRNA (PMID 36331819)
- [perfluorooctane sulfonic acid co-treated with Inulin] results in decreased expression of URAD mRNA (PMID 36331819)
- [perfluorooctane sulfonic acid co-treated with Inulin] results in decreased expression of USP18 mRNA (PMID 36331819)
- [perfluorooctane sulfonic acid co-treated with Inulin] results in increased expression of USP2 mRNA (PMID 36331819)
- [perfluorooctane sulfonic acid co-treated with Inulin] results in decreased expression of USP43 mRNA (PMID 36331819)
- [perfluorooctane sulfonic acid co-treated with Inulin] results in increased expression of USP5 mRNA (PMID 36331819)
- [perfluorooctane sulfonic acid co-treated with Inulin] results in increased expression of USP54 mRNA (PMID 36331819)
- [perfluorooctane sulfonic acid co-treated with Inulin] results in decreased expression of UST mRNA (PMID 36331819)
- [perfluorooctane sulfonic acid co-treated with Inulin] results in decreased expression of UTP23 mRNA (PMID 36331819)
- [perfluorooctane sulfonic acid co-treated with Inulin] results in decreased expression of VASN mRNA (PMID 36331819)
- [perfluorooctane sulfonic acid co-treated with Inulin] results in increased expression of VAT1 mRNA (PMID 36331819)
- [perfluorooctane sulfonic acid co-treated with Inulin] results in decreased expression of VCAM1 mRNA (PMID 36331819)
- [perfluorooctane sulfonic acid co-treated with Inulin] results in increased expression of VEGFB mRNA (PMID 36331819)
- [perfluorooctane sulfonic acid co-treated with Inulin] results in decreased expression of VEZF1 mRNA (PMID 36331819)
- [perfluorooctane sulfonic acid co-treated with Inulin] results in decreased expression of VGLL4 mRNA (PMID 36331819)
- [perfluorooctane sulfonic acid co-treated with Inulin] results in decreased expression of VMN2R3 mRNA (PMID 36331819)
- [perfluorooctane sulfonic acid co-treated with Inulin] results in decreased expression of VMN2R57 mRNA (PMID 36331819)
- [perfluorooctane sulfonic acid co-treated with Inulin] results in increased expression of VNN1 mRNA (PMID 36331819)
- [perfluorooctane sulfonic acid co-treated with Inulin] results in increased expression of VPS29 mRNA (PMID 36331819)
- [perfluorooctane sulfonic acid co-treated with Inulin] results in increased expression of VPS37B mRNA (PMID 36331819)
- [perfluorooctane sulfonic acid co-treated with Inulin] results in decreased expression of VSIG10 mRNA (PMID 36331819)
- [perfluorooctane sulfonic acid co-treated with Inulin] results in increased expression of VTI1B mRNA (PMID 36331819)
- [perfluorooctane sulfonic acid co-treated with Inulin] results in decreased expression of WASF1 mRNA (PMID 36331819)
- [perfluorooctane sulfonic acid co-treated with Inulin] results in increased expression of WBP1 mRNA (PMID 36331819)
- [perfluorooctane sulfonic acid co-treated with Inulin] results in decreased expression of WDFY4 mRNA (PMID 36331819)
- [perfluorooctane sulfonic acid co-treated with Inulin] results in increased expression of WDR18 mRNA (PMID 36331819)
- [perfluorooctane sulfonic acid co-treated with Inulin] results in increased expression of WDR45 mRNA (PMID 36331819)
- [perfluorooctane sulfonic acid co-treated with Inulin] results in increased expression of WDR54 mRNA (PMID 36331819)
- [perfluorooctane sulfonic acid co-treated with Inulin] results in increased expression of WFDC17 mRNA (PMID 36331819)
- [perfluorooctane sulfonic acid co-treated with Inulin] results in decreased expression of WFDC2 mRNA (PMID 36331819)
- [perfluorooctane sulfonic acid co-treated with Inulin] results in decreased expression of WFDC3 mRNA (PMID 36331819)
- [perfluorooctane sulfonic acid co-treated with Inulin] results in decreased expression of WSB1 mRNA (PMID 36331819)
- [perfluorooctane sulfonic acid co-treated with Inulin] results in decreased expression of WTIP mRNA (PMID 36331819)
- [perfluorooctane sulfonic acid co-treated with Inulin] results in increased expression of WWTR1 mRNA (PMID 36331819)
- [perfluorooctane sulfonic acid co-treated with Inulin] results in increased expression of XKR8 mRNA (PMID 36331819)
- [perfluorooctane sulfonic acid co-treated with Inulin] results in decreased expression of XPNPEP1 mRNA (PMID 36331819)
- [perfluorooctane sulfonic acid co-treated with Inulin] results in increased expression of XYLB mRNA (PMID 36331819)
- [perfluorooctane sulfonic acid co-treated with Inulin] results in increased expression of YAF2 mRNA (PMID 36331819)
- [perfluorooctane sulfonic acid co-treated with Inulin] results in decreased expression of YJEFN3 mRNA (PMID 36331819)
- [perfluorooctane sulfonic acid co-treated with Inulin] results in decreased expression of YLPM1 mRNA (PMID 36331819)
- [perfluorooctane sulfonic acid co-treated with Inulin] results in decreased expression of YTHDC1 mRNA (PMID 36331819)
- [perfluorooctane sulfonic acid co-treated with Inulin] results in decreased expression of ZAP70 mRNA (PMID 36331819)
- [perfluorooctane sulfonic acid co-treated with Inulin] results in decreased expression of ZBTB2 mRNA (PMID 36331819)
- [perfluorooctane sulfonic acid co-treated with Inulin] results in decreased expression of ZBTB26 mRNA (PMID 36331819)
- [perfluorooctane sulfonic acid co-treated with Inulin] results in decreased expression of ZBTB42 mRNA (PMID 36331819)
- [perfluorooctane sulfonic acid co-treated with Inulin] results in decreased expression of ZBTB43 mRNA (PMID 36331819)
- [perfluorooctane sulfonic acid co-treated with Inulin] results in decreased expression of ZBTB45 mRNA (PMID 36331819)
- [perfluorooctane sulfonic acid co-treated with Inulin] results in decreased expression of ZBTB7B mRNA (PMID 36331819)
- [perfluorooctane sulfonic acid co-treated with Inulin] results in decreased expression of ZBTB7C mRNA (PMID 36331819)
- [perfluorooctane sulfonic acid co-treated with Inulin] results in increased expression of ZBTB8OS mRNA (PMID 36331819)
- [perfluorooctane sulfonic acid co-treated with Inulin] results in decreased expression of ZCCHC2 mRNA (PMID 36331819)
- [perfluorooctane sulfonic acid co-treated with Inulin] results in increased expression of ZCCHC4 mRNA (PMID 36331819)
- [perfluorooctane sulfonic acid co-treated with Inulin] results in increased expression of ZDHHC16 mRNA (PMID 36331819)
- [perfluorooctane sulfonic acid co-treated with Inulin] results in increased expression of ZDHHC20 mRNA (PMID 36331819)
- [perfluorooctane sulfonic acid co-treated with Inulin] results in decreased expression of ZEB1 mRNA (PMID 36331819)
- [perfluorooctane sulfonic acid co-treated with Inulin] results in increased expression of ZFAND4 mRNA (PMID 36331819)
- [perfluorooctane sulfonic acid co-treated with Inulin] results in decreased expression of ZFHX2 mRNA (PMID 36331819)
- [perfluorooctane sulfonic acid co-treated with Inulin] results in increased expression of ZFP125 mRNA (PMID 36331819)
- [perfluorooctane sulfonic acid co-treated with Inulin] results in decreased expression of ZFP146 mRNA (PMID 36331819)
- [perfluorooctane sulfonic acid co-treated with Inulin] results in decreased expression of ZFP182 mRNA (PMID 36331819)
- [perfluorooctane sulfonic acid co-treated with Inulin] results in decreased expression of ZFP185 mRNA (PMID 36331819)
- [perfluorooctane sulfonic acid co-treated with Inulin] results in decreased expression of ZFP219 mRNA (PMID 36331819)
- [perfluorooctane sulfonic acid co-treated with Inulin] results in decreased expression of ZFP280C mRNA (PMID 36331819)
- [perfluorooctane sulfonic acid co-treated with Inulin] results in decreased expression of ZFP296 mRNA (PMID 36331819)
- [perfluorooctane sulfonic acid co-treated with Inulin] results in increased expression of ZFP346 mRNA (PMID 36331819)
- [perfluorooctane sulfonic acid co-treated with Inulin] results in decreased expression of ZFP398 mRNA (PMID 36331819)
- [perfluorooctane sulfonic acid co-treated with Inulin] results in increased expression of ZFP445 mRNA (PMID 36331819)
- [perfluorooctane sulfonic acid co-treated with Inulin] results in decreased expression of ZFP568 mRNA (PMID 36331819)
- [perfluorooctane sulfonic acid co-treated with Inulin] results in decreased expression of ZFP579 mRNA (PMID 36331819)
- [perfluorooctane sulfonic acid co-treated with Inulin] results in decreased expression of ZFP592 mRNA (PMID 36331819)
- [perfluorooctane sulfonic acid co-treated with Inulin] results in increased expression of ZFP706 mRNA (PMID 36331819)
- [perfluorooctane sulfonic acid co-treated with Inulin] results in decreased expression of ZFP712 mRNA (PMID 36331819)
- [perfluorooctane sulfonic acid co-treated with Inulin] results in decreased expression of ZFP750 mRNA (PMID 36331819)
- [perfluorooctane sulfonic acid co-treated with Inulin] results in increased expression of ZFP810 mRNA (PMID 36331819)
- [perfluorooctane sulfonic acid co-treated with Inulin] results in decreased expression of ZFP85 mRNA (PMID 36331819)
- [perfluorooctane sulfonic acid co-treated with Inulin] results in decreased expression of ZFP865 mRNA (PMID 36331819)
- [perfluorooctane sulfonic acid co-treated with Inulin] results in decreased expression of ZFP9 mRNA (PMID 36331819)
- [perfluorooctane sulfonic acid co-treated with Inulin] results in increased expression of ZFP951 mRNA (PMID 36331819)
- [perfluorooctane sulfonic acid co-treated with Inulin] results in increased expression of ZFP979 mRNA (PMID 36331819)
- [perfluorooctane sulfonic acid co-treated with Inulin] results in increased expression of ZFP982 mRNA (PMID 36331819)
- [perfluorooctane sulfonic acid co-treated with Inulin] results in increased expression of ZFP984 mRNA (PMID 36331819)
- [perfluorooctane sulfonic acid co-treated with Inulin] results in increased expression of ZFP992 mRNA (PMID 36331819)
- [perfluorooctane sulfonic acid co-treated with Inulin] results in decreased expression of ZFPM1 mRNA (PMID 36331819)
- [perfluorooctane sulfonic acid co-treated with Inulin] results in decreased expression of ZFYVE16 mRNA (PMID 36331819)
- [perfluorooctane sulfonic acid co-treated with Inulin] results in increased expression of ZFYVE21 mRNA (PMID 36331819)
- [perfluorooctane sulfonic acid co-treated with Inulin] results in decreased expression of ZKSCAN6 mRNA (PMID 36331819)
- [perfluorooctane sulfonic acid co-treated with Inulin] results in increased expression of ZKSCAN7 mRNA (PMID 36331819)
- [perfluorooctane sulfonic acid co-treated with Inulin] results in decreased expression of ZMIZ1 mRNA (PMID 36331819)
- [perfluorooctane sulfonic acid co-treated with Inulin] results in increased expression of ZNHIT3 mRNA (PMID 36331819)
- [perfluorooctane sulfonic acid co-treated with Inulin] results in increased expression of ZPR1 mRNA (PMID 36331819)
- [perfluorooctane sulfonic acid co-treated with Inulin] results in decreased expression of ZSWIM4 mRNA (PMID 36331819)
- [perfluorooctane sulfonic acid co-treated with Inulin] results in increased expression of ZSWIM7 mRNA (PMID 36331819)
- [perfluorooctane sulfonic acid co-treated with Inulin] results in decreased expression of ZSWIM8 mRNA (PMID 36331819)
- [perfluorooctane sulfonic acid co-treated with Inulin] results in decreased expression of ZW10 mRNA (PMID 36331819)
- [perfluorooctane sulfonic acid co-treated with Inulin] results in increased expression of ZWINT mRNA (PMID 36331819)
